MNXR129961: reaction in the MetaNetX namespace

Reaction: 2-Aminobenzoyl-KLR (MNXM162274) + SFKQ-N-(2,4-dinitrophenyl)ethylenediamine (MNXM169102) = 2-Aminobenzoyl-KLRSFKQ-N-(2,4-dinitrophenyl)ethylenediamine (MNXM165772) + H2O (WATER)
Not balanced or not checked.
Compounds:
- 2-Aminobenzoyl-KLR (MNXM162274; sabiorkM:25697)
- SFKQ-N-(2,4-dinitrophenyl)ethylenediamine (MNXM169102; sabiorkM:25647)
- 2-Aminobenzoyl-KLRSFKQ-N-(2,4-dinitrophenyl)ethylenediamine (MNXM165772; sabiorkM:25668)
- H2O (WATER; mnx:WATER), H2O, charge 0, SMILES [H]O[H]
EC numbers: 3.4.21

The same reaction in each source database:
- SABIO-RK 10699: H2O + 2-Aminobenzoyl-KLRSFKQ-N-(2,4-dinitrophenyl)ethylenediamine = SFKQ-N-(2,4-dinitrophenyl)ethylenediamine + 2-Aminobenzoyl-KLR
